IPO5
Organism: Homo sapiens
Identifier: O00410
Protein name: Importin-5

Regulation collected from pathway and interaction resources:
- AR (Androgen receptor) regulates transcription of IPO5 [HTRIdb; PMID 20610535]
- Binding partners, no direction known: GABARAP [SPIKE; PMID 20562859]; GABARAPL1 [SPIKE; PMID 20562859]; GABARAPL2 [HINT, IntAct, SPIKE; PMID 20562859, 33961781]; RAN [HINT, HPRD; PMID 27114554, 35271311, 9114010]; RPL13 [HINT, HPRD; PMID 33961781, 35271311, 9114010]

Intercellular roles and location: intracellular